An enzyme

## Reaction
* S-adenosyl-L-methionine + 2-iodophenol = S-adenosyl-L-homocysteine + 2-iodophenol methyl ether

## Reactions in KEGG
* S-Adenosyl-L-methionine + 2-Iodophenol <=> S-Adenosyl-L-homocysteine + 2-Iodophenol methyl ether (R03746)

## Substrates
* S-adenosyl-L-methionine; 2-iodophenol

## Products
* S-adenosyl-L-homocysteine; 2-iodophenol methyl ether

The enzyme described above: iodophenol O-methyltransferase
EC 2.1.1.26
Class: Transferases > Transferring one-carbon groups > Methyltransferases
Systematic name: S-adenosyl-L-methionine:2-iodophenol O-methyltransferase

## History
* EC 2.1.1.26 created 1972

## References
* TOMITA K et al. ENZYMIC O-METHYLATION OF IODINATED PHENOLS AND THYROID HORMONES. J Biol Chem 239:1202-7 (1964) PMID:14165927
